Organism: Rattus norvegicus
Source: UbiBrowser, known E3 ligase substrates

Substrates (1):
- Traf3 (Tnf receptor-associated factor 3): PMID 33627626

E3 family: HECT
E3 ubiquitin ligase: Hectd3 (HECT domain E3 ubiquitin protein ligase 3)
